A compound

Properties:
Formula: C20H34O2
Exact mass: 306.2559
Mol weight: 306.4828

The compound described above: 17alpha-Methyl-5alpha-androstane-3alpha,17beta-diol
KEGG compound C15376

Cross-references:
PubChem: 17396373
ChEBI: 79878
NIKKAJI: J367.243C
